luteolin triglucuronide degradation

4 reactions in ModelSEED biochemistry, ordered through shared intermediates.

1. luteolin-7-O-diglucuronide peroxidase (rxn45879): H2O2 + 2 Luteolin 7-O-beta-D-diglucuronide => 2 H2O + 4 H+ + 2 a-radical-of-luteolin-7-iOi-diglucuronid
2. unnamed reaction (rxn46905): H2O + Luteolin 7-O-beta-D-diglucuronide <=> Luteolin 7-O-glucuronide + beta-D-Glucuronic acid
3. beta-D-glucuronoside glucuronosohydrolase (rxn15725): beta-D-Glucuronic acid + Luteolin 7-O-beta-D-diglucuronide => H2O + Luteolin 7-O-[beta-D-glucuronosyl-(1->2)-beta-D-glucuronide]-4'-O-beta-D- glucuronide. EC 3.2.1.31; dG'0 -13.7 +/- 0.4 kcal/mol (eQuilibrator)
4. luteolin monoglucuronide beta-glucuronidase (rxn44071): H2O + Luteolin 7-O-glucuronide => H+ + Luteolin + beta-D-Glucuronic acid

Classes: Flavonoid Degradation; Secondary Metabolite Degradation; Degradation/Utilization/Assimilation